# Fnr regulon

Organism: Bacillus amyloliquefaciens FZB42
Source: RegPrecise 3
Regulator type: Transcription factor
Regulation mode: activator
Size: 8 genes in 4 operons
Method: comparative genomics reconstruction; positions are relative to the first gene's start codon

Regulated operons:
- ldh. Sites: TGTGAAGTATTGCACA at -80 (score 5.4); TGTGAAATACTTCACA at -57 (score 6). Genes: ldh (RBAM_003290): L-lactate dehydrogenase (EC 1.1.1.27).
- narG-narH-narJ-narI. Site: TGTGACATAGTTCACA at -81 (score 5.8). Genes: narG (RBAM_034430): Respiratory nitrate reductase alpha chain (EC 1.7.99.4); narH (RBAM_034420): Respiratory nitrate reductase beta chain (EC 1.7.99.4); narJ (RBAM_034410): Respiratory nitrate reductase delta chain (EC 1.7.99.4); narI (RBAM_034400): Respiratory nitrate reductase gamma chain (EC 1.7.99.4).
- narK-fnr. Site: TGTGATGTAATTCACA at -79 (score 6). Genes: narK (RBAM_034470): Nitrate/nitrite transporter; fnr (RBAM_034460): Transcriptional regulator of anaerobic metabolism, FNR family.
- arfM. Site: TGTGAAATACATCACT at -73 (score 5.6). Genes: arfM (RBAM_034440): Anaerobic respiration and fermentation modulator.

Biological process: Anaerobic metabolism
Effector: Oxygen
Regulator family: CRP
Regulator locus tag: RBAM_034460
Regulog: Fnr - Bacillales
